Carbenicillin Predicted Metabolism Pathway (SMP0174822, PW176504)

Organism: Homo sapiens
Category: Metabolic

Proteins
Cytochrome P450 3A4 (CYP3A4, P08684)

Compounds and other labels in the diagram
Carbenicillin; Liver

Summary
Metabolites of Carbenicillin are predicted with biotransformer.

References
PMID 35536252, PMID 11181494, PMID 3460094, PMID 3267210